Amino sugar and nucleotide sugar metabolism (pae00520)

Organism: Pseudomonas aeruginosa PAO1
Source: PAMDB

Proteins:
Beta-hexosaminidase (nagZ, PA3005); Bifunctional polymyxin resistance protein ArnA (arnA, PA3554); Bifunctional protein glmU (glmU, PA5552); GDP-mannose 4,6-dehydratase (gmd, PA5453); Galactitol-specific phosphotransferase enzyme IIA component (gatA, PA4483); Galactitol-specific phosphotransferase enzyme IIB component (gatB, PA4484); Glucokinase (glk, PA3193); Glucosamine--fructose-6-phosphate aminotransferase [isomerizing] (glmS, PA5549); Glucose-6-phosphate isomerase (pgi, PA4732); Mannose-1-phosphate guanylyltransferase (manC, PA3551); PTS system N-acetylglucosamine-specific EIICBA component (nagE, PA3761); PTS system fructose-specific EIIBC component (fruA, PA3560); Phosphoglucomutase (pgm, PA5131); Phosphoglucosamine mutase (glmM, PA4749); Probable 4-deoxy-4-formamido-L-arabinose-phosphoundecaprenol deformylase ArnD (arnD, PA3555); UDP-4-amino-4-deoxy-L-arabinose--oxoglutarate aminotransferase (arnB, PA3552); UDP-N-acetylenolpyruvoylglucosamine reductase (murB, PA2977); UDP-N-acetylglucosamine 1-carboxyvinyltransferase (murA, PA4450); UDP-glucose 4-epimerase (galE, PA1384); UTP--glucose-1-phosphate uridylyltransferase_ (galU, PA2023); Undecaprenyl-phosphate 4-deoxy-4-formamido-L-arabinose transferase (arnC, PA3553)

Metabolites:
4-Amino-4-deoxy-alpha-L-arabinopyranosyl di-trans,octa-cis-undecaprenyl phosphate; ADP; Acetic acid; Adenosine triphosphate; Ammonia; Chitobiose; D-Fructose; D-Galactose; D-Glucose; D-Lactic acid; D-Mannose 1-phosphate; Di-trans,poly-cis-undecaprenyl phosphate; Fructose 6-phosphate; GDP-4-Dehydro-6-L-deoxygalactose; GDP-4-Dehydro-6-deoxy-D-mannose; Galactose 1-phosphate; Glucosamine 6-phosphate; Glucosamine-1P; Glucose 1-phosphate; Glucose 6-phosphate; Guanosine diphosphate mannose; Hydrogen ion; L-Arabinose; L-Glutamate; L-Glutamine; N-Acetyl-D-Glucosamine 6-Phosphate; N-Acetyl-D-glucosamine; N-Acetyl-D-muramoate; N10-Formyl-THF; NAD; NADH; NADP; NADPH; Phosphate; Phosphoenolpyruvic acid; Pyrophosphate; Pyruvic acid; Tetrahydrofolic acid; UDP-4-Keto-pyranose; UDP-Glucose; UDP-Glucuronic acid; UDP-N-Acetyl-3-(1-carboxyvinyl)-D-glucosamine; UDP-N-Acetylmuraminate; Uridine 5''-diphospho-{beta}-4-deoxy-4-amino-L-arabinose; Uridine 5''-diphospho-{beta}-4-deoxy-4-formamido-L-arabinose; Uridine 5'-diphosphate; Uridine diphosphate glucuronic acid; Uridine diphosphate-N-acetylglucosamine; Uridine diphosphategalactose; Uridine triphosphate; Water; alpha-D-Glucosamine 1-phosphate; alpha-D-Glucose; alpha-Ketoglutarate; beta-D-Fructose 6-phosphate

Reactions of these enzymes among the pathway's metabolites:
1. Glucose 1-phosphate + Uridine triphosphate + Hydrogen ion => Pyrophosphate + UDP-Glucose; enzyme: UTP--glucose-1-phosphate uridylyltransferase_ (galU)
2. UDP-Glucose <=> Uridine diphosphategalactose; enzyme: UDP-glucose 4-epimerase (galE)